Inhibit, gastric ulcer formation
Key event 1367, AOP-Wiki

Level of organisation: Organ
Upstream events: Increase, angiogenesis; Increase, platelet aggregation; Activate, mucosal defense

Part of:
- Gastric ulcer formation (AOP 217, as adverse outcome)